# 23S rRNA (uracil747-C5)-methyltransferase
KEGG ortholog K03212
Symbol: rumB
EC: 2.1.1.189

[Functional classification]
- KEGG Orthology (KO) > Brite Hierarchies > Protein families: genetic information processing > Ribosome biogenesis
- Enzymes > 2. Transferases > 2.1  Transferring one-carbon groups > 2.1.1  Methyltransferases > 2.1.1.189  23S rRNA (uracil747-C5)-methyltransferase
- Ribosome biogenesis > Prokaryotic type > rRNA modification factors > 23S rRNA modification factors

[Genes in model organisms]
- Escherichia coli K-12 MG1655: rlmC

[Cross-references]
- COG: COG2265
- GO: 0070041

[References]
- Madsen CT et al. Identifying the methyltransferases for m(5)U747 and m(5)U1939 in 23S rRNA using MALDI mass spectrometry. Nucleic Acids Res 31:4738-46 (2003) doi:10.1093/nar/gkg657
- Auxilien S et al. Specificity shifts in the rRNA and tRNA nucleotide targets of archaeal and bacterial m5U methyltransferases. RNA 17:45-53 (2011) doi:10.1261/rna.2323411
